A KEGG ortholog group

Diseases:
  Myocardial infarction (H01730)

Functional classification:
  KEGG Orthology (KO) > Brite Hierarchies > Protein families: signaling and cellular processes > Lectins
  Lectins > S-type lectins (Galectins)

Name of this ortholog: galectin-2
KEGG ortholog K10090
Symbol: LGALS2

Genes in model organisms:
  Homo sapiens (human): LGALS2
  Mus musculus (house mouse): Lgals2
  Rattus norvegicus (rat): Lgals2

References:
  Gitt MA et al. Isolation and expression of a gene encoding L-14-II, a new human soluble lactose-binding lectin. J Biol Chem 267:10601-6 (1992) PMID:1375225
